MNXR179050: TRANS-RXNAVI-27988.ce.brachyexp.DUMP_DUMP

Reaction: PMF [side 1] + dUMP [side 1] = PMF [side 2] + dUMP [side 2]
Mass and charge balanced. Transport between compartments.
Compounds:
- PMF (MNXM01; mnx:PMF), H, charge 1, SMILES [H+]
- dUMP (MNXM234; chebi:246422), C9H11N2O8P, charge -2, SMILES O=C1C=CN([C@H]2C[C@H](O)[C@@H](COP(=O)([O-])[O-])O2)C(=O)N1

The same reaction in each source database:
- ModelSEED rxn29865 (TRANS-RXNAVI-27988.ce.brachyexp.DUMP_DUMP): H+ [outside] + dUMP [outside] = H+ [inside] + dUMP [inside]
